Archaeosine-tRNA biosynthesis in Methanococcus maripaludis (strain C5 / ATCC BAA-1333)

Class: tRNA modification

Member: tRNA-guanine(15) transglycosylase, gene tgtA (MmarC5_0996), UniProt A4FYL8, EC 2.4.2.48
  guanosine(15) in tRNA + 7-cyano-7-carbaguanine = 7-cyano-7-carbaguanosine(15) in tRNA + guanine [RHEA:43164]
  Cofactors: Zn(2+)
  Evidence for the pathway: by sequence model
